# Tocainide
KEGG drug group DG00198

Class:
- Cardiovascular agent
- DG01653  Antiarrhythmics
- DG01652  Class I antiarrhythmic agent
- DG01651  Class Ib antiarrhythmic agent

Members:
- D06172  Tocainide (USAN/INN)
- D02088  Tocainide hydrochloride (USP)

Comment:
- ATC code: C01BB03
